MNXR122345: reaction in the MetaNetX namespace

Reaction: (9S)-hydroperoxy-(10E,12Z)-octadecadienoate (MNXM1105885) = (E)-non-2-enal (MNXM1108482) + 9-oxononanoate (MNXM6989)
Mass and charge balanced.
EC numbers: 4.2.1.M17

The same reaction in each source database:
- MetaCyc RXN-8502: (9S)-HPODE => 9-oxononanoate + (E)-2-nonen-1-al
- ModelSEED rxn43250: 9(S)-HPOD = 9-Oxononanoic acid + (E)-2-nonen-1-al
